Reaction: O2 + 2-Oxoglutarate + Asp-Ala-Leu-Thr-Leu-Leu-Ala-Pro-Ala-Ala-Gly-Asp-Thr-Ile-Ile-Ser-Leu-Phe-Gly <-> CO2 + Succinate + Asp-Ala-Leu-Thr-Leu-Leu-Ala-4-hydroxy-Pro-Ala-Ala-Gly-Asp-Thr-Ile-Ile-Ser-Leu-Phe-Gly (SABIO-RK)

Arabidopsis thaliana: procollagen-proline dioxygenase (EC 1.14.11.2), P4H1 (Q9ZW86). Source: Cloning and characterization of a low molecular weight prolyl 4-hydroxylase from Arabidopsis thaliana. Effective hydroxylation of proline-rich, collagen-like, and hypoxia-inducible transcription factor alpha-like peptides (PMID 11976332).
  Asp-Ala-Leu-Thr-Leu-Leu-Ala-Pro-Ala-Ala-Gly-Asp-Thr-Ile-Ile-Ser-Leu-Phe-Gly + 2-Oxoglutarate + O2 => CO2 + Succinate + Asp-Ala-Leu-Thr-Leu-Leu-Ala-4-hydroxy-Pro-Ala-Ala-Gly-Asp-Thr-Ile-Ile-Ser-Leu-Phe-Gly; cofactor L-Ascorbate, Fe2+; recombinant; pH 7.8, 30 °C; concentration(2-Oxoglutarate) 0.0001 M, concentration(L-Ascorbate) 0.001 M, Km(Asp-Ala-Leu-Thr-Leu-Leu-Ala-Pro-Ala-Ala-Gly-Asp-Thr-Ile-Ile-Ser-Leu-Phe-Gly) 0.0001 M, concentration(Fe2+) 5e-05 M